Candidate Homo sapiens genes, from OCR of the figure and alias matching: CAT, ERF, MYB, LINS1, AKT1, VDAC1, CPP, PSC

Caption: A working model illustrating the cellular, physiological, and biochemical mechanisms underlying polyploid stress resilience.Molecules that show significant increases in polyploids are highlighted in red, whereas those that decrease in polyploids are highlighted in blue. The bottom left panel depicts reactive oxygen species (ROS) scavenging, gibberellin signaling, proline biosynthesis, and the SOS pathway in polyploids under stress. Plant stress induces the accumulation of ROS as potential signaling molecules; however, ROS can also damage membrane integrity and destabilize cellular compartments. Loss of cellular compartmentalization leads to ion leakage and physiological perturbations that affect plant growth and development. Redox signaling and antioxidant enzyme responses are schematized, as well as membrane destabilization resulting from lipid peroxidation. The bottom right panel illustrates abscisic acid (ABA) biosynthesis and the major ABA signaling pathway in polyploid plants under stress. In the presence of ABA, PYR/PYL/RCAR receptors bind ABA and engage with PP2Cs (negative regulators), releasing SnRK2 kinases (positive regulators). SnRK2s are activated through phosphorylation of their activation loop by Raf-like kinases or casein kinase 2. Once activated, SnRK2s can phosphorylate various downstream substrates, including transcription factors, ion channels, and enzymes, ultimately triggering ABA-responsive processes. See Table 2 for abbreviations
Paper: Polyploidy and plant resilience to environmental stresses: Molecular mechanisms and future applications. Hamid Sobhanian, et al. Plant Commun. 2026 Apr 13;7(4). PMC13084105, F1
Pathway figure: Working model illustrating the cellular, physiological, and biochemical mechanisms underlying polyploid stress resilience
